LiuR - Alteromonadales
Alteromonadales, RegPrecise 3

Biological process: Branched-chain amino acid degradation
Regulator family: MerR
Regulator type: Transcription factor
Regulation mode: repressor
Genomes: Pseudoalteromonas tunicata D2 (26 genes); Alteromonadales bacterium TW-7 (28 genes); Colwellia psychrerythraea 34H (15 genes); Idiomarina loihiensis L2TR (13 genes); Idiomarina baltica OS145 (14 genes); Pseudoalteromonas haloplanktis TAC125 (26 genes); Alteromonas macleodii 'Deep ecotype' (12 genes); Pseudoalteromonas atlantica T6c (14 genes)
Most common sites: GTTGACGTAAACGTCAAC, CTTTACCTTTACGTAAAC, GTTTACGTTAACGTAAAG, CTTTACGTTAACGTAAAC, ATTTACGTTGGCGTAAAC, GTTTACGTTTACGTAAAC

Regulated gene orthologs, most conserved first:
- liuR (Predicted transcriptional regulator LiuR of leucine degradation pathway, MerR family): 8 of 8 genomes (PTD2_19757, ATW7_12583, CPS_1604, IL0873, OS145_12909, PSHAa1453, MADE_02411, Patl_2924)
- liuA (Isovaleryl-CoA dehydrogenase (EC 1.3.99.10)): 8 of 8 genomes (PTD2_19762, ATW7_12578, CPS_1603, IL0874, OS145_12904, PSHAa1452, MADE_02412, Patl_2925)
- liuB (Methylcrotonyl-CoA carboxylase carboxyl transferase subunit (EC 6.4.1.4)): 8 of 8 genomes (PTD2_19767, ATW7_12573, CPS_1602, IL0875, OS145_12899, PSHAa1451, MADE_02413, Patl_2926)
- liuC (Methylglutaconyl-CoA hydratase (EC 4.2.1.18)): 8 of 8 genomes (PTD2_19772, ATW7_12568, CPS_1601, IL0876, OS145_12894, PSHAa1450, MADE_02414, Patl_2927)
- liuD (Methylcrotonyl-CoA carboxylase biotin-containing subunit (EC 6.4.1.4)): 8 of 8 genomes (PTD2_19777, ATW7_12563, CPS_1600, IL0877, OS145_12889, PSHAa1449, MADE_02415, Patl_2928)
- liuE (Hydroxymethylglutaryl-CoA lyase (EC 4.1.3.4)): 8 of 8 genomes (PTD2_19782, ATW7_12558, CPS_1599, IL0878, OS145_12884, PSHAa1448, MADE_02416, Patl_2929)
- ivdA (3-ketoacyl-CoA thiolase [isoleucine degradation] (EC 2.3.1.16)): 8 of 8 genomes (PTD2_19752, ATW7_12588, CPS_1605, IL0872, OS145_12914, PSHAa1454, MADE_02410, Patl_2923)
- etfD (Electron transfer flavoprotein-ubiquinone oxidoreductase (EC 1.5.5.1)): 7 of 8 genomes (PTD2_19430, ATW7_13183, CPS_3686, IL0881, OS145_12869, PSHAa1619, MADE_00995)
- bkdA1 (Branched-chain alpha-keto acid dehydrogenase, E1 component, alpha subunit (EC 1.2.4.4)): 6 of 8 genomes (PTD2_19360, ATW7_13253, CPS_1582, IL1680, OS145_01872, PSHAa1632)
- bkdA2 (Branched-chain alpha-keto acid dehydrogenase, E1 component, beta subunit (EC 1.2.4.4)): 6 of 8 genomes (PTD2_19365, ATW7_13248, CPS_1583, IL1679, OS145_01867, PSHAa1631)
- bkdB (Dihydrolipoamide acyltransferase component of branched-chain alpha-keto acid dehydrogenase complex (EC 2.3.1.168)): 6 of 8 genomes (PTD2_19370, ATW7_13243, CPS_1584, IL1678, OS145_01862, PSHAa1630)
- ivdC (Branched-chain acyl-CoA dehydrogenase (EC 1.3.99.12)): 5 of 8 genomes (PTD2_19742, ATW7_12598, PSHAa1456, MADE_01905, Patl_0949)
- ivdE (Enoyl-CoA hydratase [valine degradation] (EC 4.2.1.17) / Enoyl-CoA hydratase [isoleucine degradation] (EC 4.2.1.17)): 5 of 8 genomes (PTD2_19732, ATW7_12608, PSHAa1458, MADE_01906, Patl_0950)
- etfB (Electron transfer flavoprotein, beta subunit): 5 of 8 genomes (ATW7_13178, CPS_3687, PSHAa1618, MADE_00996, Patl_2146)
- etfA (Electron transfer flavoprotein, alpha subunit): 5 of 8 genomes (ATW7_13173, CPS_3688, PSHAa1617, MADE_00997, Patl_2145)
- liuF (Succinyl-CoA:3-ketoacid-coenzyme A transferase subunit A (EC 2.8.3.5)): 4 of 8 genomes (PTD2_19787, ATW7_12553, CPS_1598, PSHAa1447)
- liuG (Succinyl-CoA:3-ketoacid-coenzyme A transferase subunit B (EC 2.8.3.5)): 4 of 8 genomes (PTD2_19792, ATW7_12548, CPS_1597, PSHAa1446)
- ivdB (Methylmalonate-semialdehyde dehydrogenase (EC 1.2.1.27)): 4 of 8 genomes (PTD2_19747, ATW7_12593, PSHAa1455, Patl_0948)
- ivdF (3-hydroxyisobutyrate dehydrogenase (EC 1.1.1.31)): 4 of 8 genomes (PTD2_19727, ATW7_12613, PSHAa1459, Patl_0951)
- ivdG (3-hydroxyacyl-CoA dehydrogenase [isoleucine degradation] (EC 1.1.1.35)): 4 of 8 genomes (PTD2_19722, ATW7_12618, PSHAa1460, Patl_0952)
- ldh (Leucine dehydrogenase (EC 1.4.1.9)): 4 of 8 genomes (PTD2_18100, ATW7_06658, OS145_06047, PSHAa1167)
- ivdD (Enoyl-CoA hydratase (EC 4.2.1.17)): 3 of 8 genomes (PTD2_19737, ATW7_12603, PSHAa1457)
- yciK (Oxidoreductase, short-chain dehydrogenase/reductase family): 3 of 8 genomes (PTD2_18015, ATW7_07484, PSHAa1343)
- gltB (Glutamate synthase [NADPH] large chain (EC 1.4.1.13)): 2 of 8 genomes (PTD2_10749, ATW7_06903)
- gltD (Glutamate synthase [NADPH] small chain (EC 1.4.1.13)): 2 of 8 genomes (PTD2_10744, ATW7_06908)
- acdH (Acyl-CoA dehydrogenase, short-chain specific (EC 1.3.99.2)): 2 of 8 genomes (ATW7_02937, PSHAb0374)
- aacS (Acetoacetyl-CoA synthetase [leucine] (EC 6.2.1.16)): 2 of 8 genomes (IL0879, OS145_12879)
- IL0880 (Sensory box/GGDEF family protein): 2 of 8 genomes (IL0880, OS145_12874)
- tyrP (Tyrosine-specific transport protein (HAAAP family)): 1 of 8 genomes (PTD2_03281)
